# acyl-[acyl-carrier protein] desaturase
KEGG ortholog K03922
Symbol: desA2
EC: 1.14.19.2, 1.14.19.-

## Reactions catalysed
  Octadecanoyl-[acyl-carrier protein] + 2 Reduced ferredoxin + Oxygen + 2 H+ <=> Oleoyl-[acyl-carrier protein] + 2 Oxidized ferredoxin + 2 H2O (R03370)
  Hexadecanoyl-[acp] + 2 Reduced ferredoxin + Oxygen + 2 H+ <=> Hexadecenoyl-[acyl-carrier protein] + 2 Oxidized ferredoxin + 2 H2O (R08161)

## Pathways
  Fatty acid biosynthesis (map00061)
  Mycolic acid biosynthesis (map00074)
  Biosynthesis of unsaturated fatty acids (map01040)
  Metabolic pathways (map01100)
  Fatty acid metabolism (map01212)

## Functional classification
  KEGG Orthology (KO) > Brite Hierarchies > Protein families: metabolism > Lipid biosynthesis proteins
  Enzymes > 1. Oxidoreductases > 1.14  Acting on paired donors, with incorporation or reduction of molecular oxygen > 1.14.19  With oxidation of a pair of donors resulting in the reduction of O2 to two molecules of water > 1.14.19.2  stearoyl-[acyl-carrier-protein] 9-desaturase
  Lipid biosynthesis proteins > Desaturase > First

## Genes in model organisms
  Mycobacterium tuberculosis H37Rv: desA2

## Cross-references
  GO: 0045300

## References
  Phetsuksiri B et al. Unique mechanism of action of the thiourea drug isoxyl on Mycobacterium tuberculosis. J Biol Chem 278:53123-30 (2003) doi:10.1074/jbc.M311209200
  Bailo R et al. The mycobacterial desaturase DesA2 is associated with mycolic acid biosynthesis. Sci Rep 12:6943 (2022) doi:10.1038/s41598-022-10589-y
